Relations of Homo sapiens PEX5 in Comparative Toxicogenomics Database, through Pathway Commons
Gene-to-gene relations here were derived automatically, often by joining two papers through a shared chemical. They need not mean that one gene acts on the other.

PEX5 has its state changed by CXCL8 [PMID 25435355, 28238931]; HSPA1A [PMID 25435355, 31730894].
PEX5 is affected by 17beta-estradiol [PMID 23019147]; 2-methylcholine [PMID 21179406]; 3,3',5-triiodo-L-thyronine [PMID 23397585]; Arsenic [PMID 25304211]; Vitamin E [PMID 19244175]; aflatoxin B1 [PMID 27153756]; benzo[a]pyrene [PMID 25435355]; butanal [PMID 26079696]; lead(0) [PMID 28903495]; paracetamol [PMID 29067470]; titanium dioxide [PMID 23557971, 34973136].